Caption: CBM immunology. Epidermal Langerhans cells (LCs) are at the front line of defense and may respond differently to conidia or meristematic cells. (A) After recognition of conidia, engulfment and destruction occur, followed by inhibition of costimulatory molecules. Conidial antigens may be presented to T cells, which activates B cells to produce antibodies against CBM pathogens. (B) If muriform cells are present, although there is no phagocytosis by LCs, naive T cells may be activated and proliferate, amplifying the immune response. (C) Recognition of conidia by dendritic cells (DCs) can be made by the C-type lectin dectin-2 or Mincle. However, the dectin-2 pathway leads to T-cell activation with proliferation of Th1 and Th17 cells, while Mincle signaling inhibits the same process, in a clear demonstration of PRR antagonism of the immune response following recognition of CBM fungi by DCs.
Paper: Chromoblastomycosis. Flavio Queiroz-Telles, et al. Clin Microbiol Rev. 2017 Jan;30(1):233-276. PMC5217794, F4
Pathway figure: CBM immunology
